Pathway figure: Notch signaling pathway.(a) Schematic depiction of mammalian Notch receptors and DSL ligands
Paper: An Overview of Notch Signaling in Adult Tissue Renewal and Maintenance. Chihiro Sato, et al. Curr Alzheimer Res. ;9(2):227-240. PMC4361071, F1
Candidate Homo sapiens genes, from OCR of the figure and alias matching: NOTCH1, NOTCH2, NOTCH3, NOTCH4, EGF, FURIN
Candidate Mus musculus genes, from OCR of the figure and alias matching: Ank, Notch1, Notch2, Notch3, Notch4, Egf, Tme, Furin

Caption: Overview of the Notch signaling pathway.(a) Schematic depiction of mammalian Notch receptors and DSL ligands. Notch receptors are large single-pass Type I membrane proteins. The extracellular domain has 29-36 epidermal growth factor (EGF) repeats, followed by the conserved Lin12-Notch repeats (LNR: light green) and a heterodimerization domain (HD). The LNR and HD domains constitute the Negative regulatory region (NRR). The single transmembrane domain (TMD: pink) is followed by the RBPjκ association module (RAM) domain (purple), nuclear localization sequences (NLSs: blue), 7 ankyrin repeats (ANK) (light blue), and a transactivation domain containing a C-terminal proline/glutamic acid/serine threonine-rich motifs (PEST: gray). The major Notch ligands are also Type I membrane proteins that have an N-terminal Delta/Serrate/LAG-2 (DSL: light pink) domain and multiple EGF motifs (light blue). The ligands can be further classified based on the presence or absence of the Cysteine-rich (CR; purple) and of the Delta and OSM-11-like protein (DOS; lavender) domains.(b) Canonical Notch signaling pathway. Notch receptors are expressed at the plasma membrane as intramolecular heterodimers, held together by non-covalent interactions within the heterodimerization domain (HD). The receptors are activated by binding to ligands presented by a neighboring signal-sending cell. Ligand endocytosis is thought to generate the force needed to unfold the NRR (and perhaps dissociate the HD) to expose S2 to ADAM cleavage. Ectodomain shedding generates the membrane-anchored intermediate NEXT (Notch extracellular truncation), which is subsequently cleaved by γ-secretase progressively within the TMD to release the Notch intracellular domain (NICD) and the Nβ peptides. γ-secretase cleavage of Notch can occur at the cell surface or in an endosomal compartment. Once released, NICD translocates to the nucleus, associates with DNA-binding protein CSL and the transcriptional coactivator Mastermind to activate transcription. Some Notch ligands also go through sequential cleavages by ADAM proteases and γ-secretase. ADAM-mediated shedding of ligand ectodomains has been shown to modulate the strength and timing of Notch pathway activity. The role of the γ-secretase cleavage of ligands and released ligand intracellular domain fragments is still unclear.(c) TMD region of mouse Notch1, showing cleavage sites and products. Notch is cleaved by an ADAM protease at the S2 site. After ectodomain shedding, γ-secretase cleaves the Notch TMD, starting at the S3 site. Multiple scissile bonds can be cleaved to release different NICD molecules with varying N-terminal residues. Only NICD-V (blue) is resistant to N-end rule degradation and is likely the major biologically functional species. TMD proteolysis then proceeds toward S4 until the Nβ peptides can be released.
